# Pentachlorophenol to CYP-mediated metabolism
KEGG network element N01398, Homo sapiens
Type: Env factor

[Definition]
PCP -- CYP1A2 -> TCHQ -> Superoxide

[Steps]
1) PCP (Pentachlorophenol) is converted or moved to TCHQ (Tetrachlorohydroquinone) by CYP1A2.
2) TCHQ leads to Superoxide.

[Perturbants]
- C02575 (PCP)  Pentachlorophenol

[Metabolites]
- Tetrachlorohydroquinone (C03434)
- Superoxide (C00704)

[Genes]
- CYP1A2; cytochrome P450 family 1 subfamily A member 2 (GeneID 1544)

[Network maps]
- CYP-mediated ROS formation (cancer) (nt06251)

[Pathways]
- Chemical carcinogenesis - reactive oxygen species (hsa05208)

[Diseases]
- Non-Hodgkin lymphoma (H02418)
- Multiple myeloma (H00010)

[References]
- Zhu BZ and Shan GQ. Potential mechanism for pentachlorophenol-induced carcinogenicity: a novel mechanism for metal-independent production of hydroxyl radicals. Chem Res Toxicol 22:969-77 (2009) doi:10.1021/tx900030v
